Kinetic measurements of one enzymatic reaction
Arabidopsis thaliana: enzyme, PROT1 (P92961). Source: The AtProT family. Compatible solute transporters with similar substrate specificity but differential expression patterns (PMID 15618414).
  forward direction; recombinant; pH 4.5, 30 °C; Km(L-Proline) 0.000427 ± 1.7e-05 M
Arabidopsis thaliana: enzyme, PROT2 (P92962). Source: The AtProT family. Compatible solute transporters with similar substrate specificity but differential expression patterns (PMID 15618414).
  forward direction; recombinant; pH 4.5, 30 °C; Km(L-Proline) 0.0005 ± 5e-06 M
Arabidopsis thaliana: enzyme, AAP1 (Q42400). Source: Expression cloning in yeast of a cDNA encoding a broad specificity amino acid permease from Arabidopsis thaliana (PMID 8327465).
  forward direction; tissue seedling; recombinant; pH 4.5; concentration(L-Proline) 0 to 0.0005 M, Km(L-Proline) 6e-05 M
  forward direction; tissue seedling; inhibited by L-Citrulline
Arabidopsis thaliana: enzyme, PROT3 (Q9SJP9). Source: The AtProT family. Compatible solute transporters with similar substrate specificity but differential expression patterns (PMID 15618414).
  forward direction; recombinant; pH 4.5, 30 °C; Km(L-Proline) 0.000999 ± 3.6e-05 M
Arabidopsis thaliana:
  forward direction; recombinant; pH 4.5; Km(L-Proline) 0.00014 ± 2e-05 M, concentration(L-Proline) 0 to 0.0005 M
Bacillus subtilis: enzyme, gabP (P46349). Source: The gamma-aminobutyrate permease GabP serves as the third proline transporter of Bacillus subtilis (PMID 24142252).
  forward direction; rate law Michaelis-Menten; concentration(L-Proline) 4e-05 to 0.002 M, Km(L-Proline) 0.0007 ± 0.00033 M
Bacillus subtilis: enzyme, gabP (P46349), putP (P94392), opuE (O06493). Source: The gamma-aminobutyrate permease GabP serves as the third proline transporter of Bacillus subtilis (PMID 24142252).
  forward direction; rate law Michaelis-Menten; Vmax 1.967e-06 ± 6.667e-08 mol s^-1 g^-1, concentration(L-Proline) 1e-06 to 4e-05 M, Km(L-Proline) 6.8e-06 ± 7e-07 M
Mus musculus: enzyme, Slc36a2 (Q8BHK3). Source: Functional characterization of two novel mammalian electrogenic proton-dependent amino acid cotransporters (PMID 11959859).
  forward direction; rate law Michaelis-Menten; recombinant; pH 6.5; Km(L-Proline) 0.00012 ± 2e-05 M
Mus musculus: enzyme, Slc36a1 (Q8K4D3). Source: Functional characterization of two novel mammalian electrogenic proton-dependent amino acid cotransporters (PMID 11959859).
  forward direction; rate law Michaelis-Menten; recombinant; pH 6.5; Km(L-Proline) 0.0028 ± 0.0001 M
Mus musculus: enzyme, Slc36a1 (Q8K4D3). Source: Substrate specificity and functional characterisation of the H+/amino acid transporter rat PAT2 (Slc36a2) (PMID 15644866).
  forward direction; inhibited by L-Pipecolate
  forward direction; inhibited by D-Pipecolate
  forward direction; inhibited by Nipecotic acid
Rattus norvegicus: enzyme, Slc36a2 (Q8K415). Source: Substrate specificity and functional characterisation of the H+/amino acid transporter rat PAT2 (Slc36a2) (PMID 15644866).
  forward direction; recombinant; 22 °C; Km(L-Proline) 0.000172 ± 4.1e-05 M, concentration(L-Proline) 1e-06 to 0.02 M
  forward direction; inhibited by L-Alanine
  forward direction; inhibited by D-Alanine
  forward direction; inhibited by L-Pipecolate
  forward direction; inhibited by D-Pipecolate

Reaction: L-Proline <-> L-Proline (SABIO-RK)